# LPAR3
Type: protein
Organism: Homo sapiens
Identifier: Q9UBY5
Protein name: Lysophosphatidic acid receptor 3

Curated causal relations that act on it:
lysophosphatidic acid (small molecule) up-regulates the activity of LPAR3 by chemical activation.
  Evidence (PMID 31160049; Homo sapiens, HEK-293A cell; Ligand-GPCR dataset): Here we systematically quantified ligand-induced interactions between 148 GPCRs and all 11 unique G alpha subunit C-termini. For each receptor, we probed chimeric G alpha subunit activation via a transforming growth factor-alpha (TGF alpha) shedding response in HEK293 cells lacking endogenous Gq/11- and G12/13- signaling.   We defined positive coupling if any member of the subfamily scored LogRAi ≥ -1 and negative coupling if all of the members scored LogRAi < -1 (Figure 3A-B). ROC analysis gives AUC = 0.78 (Figure S4A) when considering high-confidence known coupling data and suggested a threshold of LogRAi ≥ -1.0 for defining true couplings.   The score associated to this interaction has a LogRAi ≥ -1.0.

lysophosphatidic acids (small molecule) up-regulates LPAR3 by chemical activation.
  Evidence (PMID 16014605; Homo sapiens): Lpa exerts its downstream signaling by binding to the lpa(1), lpa(2), and lpa(3) (formerly edg-2, -4, and -7) family of seven-transmembrane, segmented, heterotrimeric guanine nucleotide-binding protein (g protein)-coupled receptors.
  Evidence (PMID 8276865; Homo sapiens): Lpa activates its own g protein-coupled receptor(s).
  Evidence (PMID 22863277; Homo sapiens): Lpa binds to a family of gpcrs known as lpa receptors (lpa1-6) to initiate intracellular signaling. Lpa1 was highly expressed and lpa3 was detectable in hek293a cells compared to other lpa receptors.

3-[({4-[4-({[1-(2-chlorophenyl)ethoxy]carbonyl}amino)-3-methyl-1,2-oxazol-5-yl]phenyl}methyl)sulfanyl]propanoic acid (chemical) down-regulates LPAR3 by chemical inhibition.
  Evidence (Other; Homo sapiens; Selleck)